Pyridines
Rattus norvegicus, Comparative Toxicogenomics Database, MeSH D011725

Interactions in context:
- Pyridines inhibits the reaction [CYP2E1 protein results in increased hydroxylation of Chlorzoxazone] (PMID 21600194)
- Pyridines analog binds to and results in decreased activity of DRD2 protein (PMID 12593651)
- Pyridines analog binds to and results in decreased activity of HTR3A protein (PMID 12593651)
